Pathway: pyruvate fermentation to lactate
Organism: Clostridium botulinum (strain 657 / Type Ba4)

Class: Fermentation

Sub-pathway: (S)-lactate from pyruvate
Step 1 of 1: L-lactate dehydrogenase, gene ldh (CLJ_B1617), UniProt C3KVF0, EC 1.1.1.27
  (S)-lactate + NAD(+) = pyruvate + NADH + H(+) [RHEA:23444]
  Location: Cytoplasm
  Evidence for the pathway: by sequence model
